Pathway figure: Metformin and Resveratrol Inhibited High Glucose-Induced Metabolic Memory of Endothelial Senescence through SIRT1/p300/p53/p21 Pathway
Paper: Metformin and Resveratrol Inhibited High Glucose-Induced Metabolic Memory of Endothelial Senescence through SIRT1/p300/p53/p21 Pathway. Erli Zhang, et al. PLoS One. 2015;10(12):e0143814. PMC4668014, Fig 7
Automatic matches of the figure's words to Homo sapiens gene names (unchecked): HDAC8, PRKAA2, HDAC7, PRKAG2, PRKAB1, PRKAA1, PRKAG1, HDAC6, PRKAG3, HDAC5, SIRT2, SIRT5, HDAC9, SIRT7, SIRT6, PRKAB2, HDAC2, SIRT4, HDAC11, HDAC10, HDAC3, HDAC4, MET, HDAC1, SIRT3, SIRT1, EP300

Caption: SIRT1 (a histone deacetylase, HDAC) could directly promote the deacetylation of acetylated (Ac)-p53 or indirectly suppress the acetylation of nascent p53 through inhibition of p300 (a histone acetyltransferase, HAT) expression, and thereby modulate Ac-p53/p21-mediated endothelial senescence. Incubating cells in High glucose (HG) for 3 days followed by normal glucose (NG) for 3 days (a cellular model of transient hyperglycaemia) enhanced intracellular ROS production, which in turn inhibited the expression and deacetylase activity of SIRT1 and simultaneously increased the protein level of p300. Accordingly, the transcriptional activity of p53 was increased due to sustained acetylation at lysine 382 (K382), and the expression of p21, a downstream gene of p53, was activated, leading to persistent endothelial senescence (a cellular model of “metabolic memory”). Furthermore, resveratrol (RSV) and metformin (MET) could prevent the transient hyperglycaemia-induced senescent “memory” via AMPK-dependent ROS reduction and SIRT1 activation.
